Organism: Thioalkalivibrio sulfidiphilus (strain HL-EbGR7)

Sub-pathway: dUMP from dCTP (dUTP route)
Step 1 of 2: dCTP deaminase, gene dcd (Tgr7_2620), UniProt B8GMA8, EC 3.5.4.13
  dCTP + H2O + H(+) = dUTP + NH4(+) [RHEA:22680]
  Evidence for the pathway: by sequence model

Pathway: dUMP biosynthesis (pyrimidine metabolism) in Thioalkalivibrio sulfidiphilus (strain HL-EbGR7).
